CRP
Type: protein
Organism: Homo sapiens
Identifier: P02741
Protein name: C-reactive protein

Curated causal relations that act on it:
- CFH (Complement factor H) down-regulates the activity of CRP by binding.
  Evidence (PMID 26961257; Homo sapiens, retinal pigment epithelium cell): In this study, we provide mechanistic insight into how CRP contributes to the development of AMD. In particular, we show that monomeric CRP (mCRP) but not the pentameric form (pCRP) upregulates IL-8 and CCL2 levels in retinal pigment epithelial cells. Further, we show that complement factor H (FH) binds mCRP to dampen its proinflammatory activity. FH from AMD patients carrying the "risk" His402 polymorphism displays impaired binding to mCRP, and therefore proinflammatory effects of mCRP remain unrestrained.